Rutin
Mus musculus, Comparative Toxicogenomics Database, MeSH D012431

Rutin results in decreased expression of mRNA:
- Ccnd1 (PMID 26091902)
- Il6 (PMID 39053873)
- Mmp9 (PMID 16304905)
- Pnpla3 (PMID 17032037)

Rutin results in increased expression of protein:
- Il1b, Il6, Tnf (PMID 39053873)

Rutin results in increased expression of mRNA:
- Casp3, Casp8 (PMID 26091902)

Rutin results in decreased activity of protein:
- Acly (PMID 17032037)

Rutin results in increased activity of protein:
- Aoc1 (PMID 39053873)

Interactions in context:
- Rutin inhibits the reaction [Cisplatin results in decreased phosphorylation of AKT1 protein] (PMID 35304134)
- Rutin inhibits the reaction [Zearalenone results in increased activity of AOC1 protein] (PMID 39053873)
- Rutin inhibits the reaction [Cisplatin results in increased expression of BAD protein] (PMID 35304134)
- Rutin inhibits the reaction [Carbon Tetrachloride results in increased expression of BAX protein] (PMID 29522708)
- Rutin inhibits the reaction [Carbon Tetrachloride results in decreased expression of BCL2 protein] (PMID 29522708)
- [Rutin binds to Zinc] which results in increased expression of CASP3 mRNA (PMID 26091902)
- [Rutin co-treated with Meloxicam] affects the reaction [Formaldehyde affects the expression of CASP3 protein] (PMID 29315975)
- Rutin inhibits the reaction [Carbon Tetrachloride results in increased cleavage of CASP3 protein] (PMID 29522708)
- Rutin inhibits the reaction [Cisplatin results in increased cleavage of CASP3 protein] (PMID 35304134)
- Rutin inhibits the reaction [Oxaliplatin results in increased expression of CASP3 protein] (PMID 24908156)
- [Rutin binds to Zinc] which results in increased expression of CASP8 mRNA (PMID 26091902)
- Rutin inhibits the reaction [Lipopolysaccharides results in decreased activity of CAT protein] (PMID 29743444)
- [Rutin binds to Zinc] which results in decreased expression of CCND1 mRNA (PMID 26091902)
- Rutin inhibits the reaction [Zearalenone results in increased expression of CHUK mRNA] (PMID 39053873)
- Rutin inhibits the reaction [Dextran Sulfate results in increased expression of CSF2 mRNA] (PMID 15652231)
- Rutin inhibits the reaction [FAS protein mutant form results in decreased expression of PPARG protein] (PMID 38555047)
- Rutin inhibits the reaction [FAS protein mutant form results in increased expression of IL17A protein] (PMID 38555047)
- Rutin inhibits the reaction [FAS protein mutant form results in increased expression of NFKB1 protein] (PMID 38555047)
- Rutin inhibits the reaction [FAS protein mutant form results in increased expression of STAT3 protein] (PMID 38555047)
- Rutin inhibits the reaction [FAS protein mutant form results in increased expression of TNF protein] (PMID 38555047)
- Rutin inhibits the reaction [Oxaliplatin results in increased expression of FOS protein] (PMID 24908156)
- Rutin inhibits the reaction [Cisplatin affects the localization of FOXO3 protein] (PMID 33031932)
- Rutin inhibits the reaction [Cisplatin results in increased expression of GPT protein] (PMID 32787450)
- Rutin inhibits the reaction [Zearalenone results in increased activity of GPT protein] (PMID 39053873)
- [Rutin co-treated with Carbon Tetrachloride] results in increased expression of HMOX1 protein (PMID 22902988)
- Rutin affects the reaction [Formaldehyde affects the expression of IL1B protein] (PMID 29315975)
- [Rutin co-treated with Meloxicam] affects the reaction [Formaldehyde affects the expression of IL1B protein] (PMID 29315975)
- [Rutin co-treated with Zearalenone] results in increased expression of IL1B mRNA (PMID 39053873)
- Rutin inhibits the reaction [Carbon Tetrachloride results in increased expression of IL1B protein] (PMID 29522708)
- Rutin inhibits the reaction [Dextran Sulfate results in increased expression of IL1B mRNA] (PMID 15652231)
- Rutin inhibits the reaction [Dextran Sulfate results in increased expression of IL1B protein] (PMID 15652231)
- Rutin inhibits the reaction [Zearalenone results in increased expression of IL1B protein] (PMID 39053873)
- Rutin inhibits the reaction [Dextran Sulfate results in increased expression of IL6 mRNA] (PMID 15652231)
- Rutin inhibits the reaction [Lipopolysaccharides results in increased expression of IL6 mRNA] (PMID 29743444)
- Rutin inhibits the reaction [Lipopolysaccharides results in increased expression of IL6 protein] (PMID 29743444)
- Rutin inhibits the reaction [Zearalenone results in increased expression of IL6 mRNA] (PMID 39053873)
- Rutin inhibits the reaction [Zearalenone results in increased expression of IL6 protein] (PMID 39053873)
- Rutin inhibits the reaction [Carbon Tetrachloride results in increased phosphorylation of MAPK1 protein] (PMID 29522708)
- Rutin inhibits the reaction [Cisplatin results in increased phosphorylation of MAPK14 protein] (PMID 35304134)
- Rutin inhibits the reaction [Carbon Tetrachloride results in increased phosphorylation of MAPK3 protein] (PMID 29522708)
- Rutin inhibits the reaction [Cisplatin results in increased phosphorylation of MAPK8 protein] (PMID 35304134)
- Rutin inhibits the reaction [Lipopolysaccharides results in increased expression of MMP2 mRNA] (PMID 29743444)
- Rutin inhibits the reaction [Lipopolysaccharides results in increased secretion of MMP2 protein] (PMID 29743444)
- Rutin inhibits the reaction [Lipopolysaccharides results in increased expression of MMP9 mRNA] (PMID 29743444)
- Rutin inhibits the reaction [Lipopolysaccharides results in increased secretion of MMP9 protein] (PMID 29743444)
- Rutin promotes the reaction [Carbon Tetrachloride results in increased expression of NFE2L2 protein] (PMID 22902988)
- Rutin inhibits the reaction [Zearalenone results in increased expression of NFKBIA mRNA] (PMID 39053873)
- Rutin inhibits the reaction [Carbon Tetrachloride results in increased expression of NOS2 protein] (PMID 22902988)
- Rutin inhibits the reaction [lipopolysaccharide, Escherichia coli O111 B4 results in increased expression of NOS2 protein] (PMID 25080890)
- Rutin inhibits the reaction [Lipopolysaccharides results in increased expression of NOS2 protein] (PMID 11500931, 12512693)
- Rutin inhibits the reaction [[Lipopolysaccharides results in increased expression of NOS2 protein] which results in increased chemical synthesis of Nitric Oxide] (PMID 11500931)
- Rutin inhibits the reaction [Cisplatin results in increased phosphorylation of PTEN protein] (PMID 33031932)
- Rutin inhibits the reaction [Carbon Tetrachloride results in increased expression of PTGS2 protein] (PMID 22902988)
- Rutin inhibits the reaction [Dextran Sulfate results in increased expression of PTGS2 mRNA] (PMID 15652231)
- Rutin inhibits the reaction [lipopolysaccharide, Escherichia coli O111 B4 results in increased expression of PTGS2 protein] (PMID 25080890)
- Rutin inhibits the reaction [Lipopolysaccharides results in increased expression of PTGS2 protein] (PMID 11500931)
- Rutin inhibits the reaction [Carbon Tetrachloride affects the localization of RELA protein] (PMID 29522708)
- Rutin inhibits the reaction [Zearalenone results in increased expression of RELA mRNA] (PMID 39053873)
- Rutin inhibits the reaction [Carbon Tetrachloride results in decreased activity of SOD1 protein] (PMID 22902988)
- [Rutin co-treated with Meloxicam] inhibits the reaction [Formaldehyde affects the activity of SORD protein] (PMID 29315975)
- Rutin inhibits the reaction [Formaldehyde affects the activity of SORD protein] (PMID 29315975)
- Rutin inhibits the reaction [Carbon Tetrachloride results in increased expression of TGFB1 protein] (PMID 22902988)
- Rutin inhibits the reaction [Zearalenone results in increased expression of TLR4 mRNA] (PMID 39053873)
- [Rutin co-treated with Zearalenone] results in increased expression of TNF mRNA (PMID 39053873)
- Rutin inhibits the reaction [Carbon Tetrachloride results in increased expression of TNF protein] (PMID 22902988)
- Rutin inhibits the reaction [Lipopolysaccharides results in increased expression of TNF mRNA] (PMID 29743444)
- Rutin inhibits the reaction [Lipopolysaccharides results in increased expression of TNF protein] (PMID 29743444)
- Rutin inhibits the reaction [Zearalenone results in increased expression of TNF protein] (PMID 39053873)
- Rutin inhibits the reaction [Carbon Tetrachloride results in increased expression of TRP53 protein] (PMID 29522708)
- Rutin inhibits the reaction [lipopolysaccharide, Escherichia coli O111 B4 results in increased expression of VCAM1 protein] (PMID 25080890)

Effects on cell and tissue processes:
- Rutin inhibits the reaction [Carbon Tetrachloride results in increased apoptotic process], in Kidney (PMID 29522708)
- Rutin inhibits the reaction [Cisplatin results in increased apoptotic process], in Ovarian Follicle (PMID 33031932)
- Rutin inhibits the reaction [Cisplatin results in decreased cell population proliferation], in Ovarian Follicle (PMID 33031932)
- Rutin inhibits the reaction [Cisplatin results in decreased cellular metabolic process], in Ovarian Follicle, Mitochondria (PMID 33031932)
- Rutin inhibits the reaction [Carbon Tetrachloride results in increased ceramide biosynthetic process], in Kidney (PMID 29522708)
- Rutin inhibits the reaction [FAS protein mutant form results in increased collagen fibril organization], in Kidney (PMID 38555047)
- Rutin inhibits the reaction [Carbon Tetrachloride affects creatinine metabolic process], in Serum (PMID 29522708)
- Rutin inhibits the reaction [[Cisplatin affects creatinine metabolic process] which results in increased abundance of Creatinine], in Serum (PMID 32787450)
- Rutin inhibits the reaction [Carbon Tetrachloride results in decreased glutathione biosynthetic process], in Liver (PMID 22902988)
- Rutin inhibits the reaction [[Cisplatin affects glutathione metabolic process] which results in decreased abundance of Glutathione], in Ovarian Follicle (PMID 33031932)
- Rutin promotes the reaction [Lipopolysaccharides results in decreased hydrogen peroxide biosynthetic process], in Heart (PMID 29743444)
- [Meloxicam co-treated with Rutin] affects the reaction [Formaldehyde affects inflammatory response], in Foot (PMID 29315975)
- Rutin affects the reaction [Formaldehyde affects inflammatory response], in Foot (PMID 29315975)
- Rutin inhibits the reaction [Lipopolysaccharides results in increased inflammatory response], in Heart, Myocardium (PMID 29743444)
- Rutin affects lactate metabolic process, in Serum (PMID 39053873)
- [Rutin affects lactate metabolic process] which results in increased abundance of Lactic Acid, in Serum (PMID 39053873)
- Rutin inhibits the reaction [[Zearalenone affects lactate metabolic process] which results in increased abundance of Lactic Acid], in Serum (PMID 39053873)
- Rutin inhibits the reaction [Zearalenone results in increased L-aspartate:2-oxoglutarate aminotransferase activity], in Serum (PMID 39053873)
- Rutin inhibits the reaction [Zearalenone results in increased L-aspartate:2-oxoglutarate aminotransferase activity], in Liver (PMID 39053873)
- Rutin results in increased L-aspartate:2-oxoglutarate aminotransferase activity, in Serum (PMID 39053873)
- Rutin inhibits the reaction [FAS protein mutant form affects leukocyte homeostasis], in Blood (PMID 38555047)
- Rutin inhibits the reaction [Cisplatin results in increased leukocyte migration involved in inflammatory response], in Kidney (PMID 32787450)
- Rutin inhibits the reaction [Zearalenone results in increased leukocyte migration involved in inflammatory response], in Liver (PMID 39053873)
- Rutin affects the reaction [Formaldehyde affects lipid catabolic process], in Foot (PMID 29315975)
- Rutin affects the reaction [Formaldehyde affects lipid catabolic process], in Liver (PMID 29315975)
- [Rutin co-treated with Meloxicam] affects the reaction [Formaldehyde affects lipid catabolic process], in Foot (PMID 29315975)
- [Rutin co-treated with Meloxicam] affects the reaction [Formaldehyde affects lipid catabolic process], in Liver (PMID 29315975)
- Rutin inhibits the reaction [Carbon Tetrachloride results in increased lipid catabolic process], in Kidney (PMID 29522708)
- Rutin promotes the reaction [Lipopolysaccharides results in decreased lipid catabolic process], in Heart (PMID 29743444)
- Rutin inhibits the reaction [Zearalenone results in increased lipid droplet formation], in Liver (PMID 39053873)
- Rutin affects lipopolysaccharide metabolic process, in Serum (PMID 39053873)
- [Rutin affects lipopolysaccharide metabolic process] which results in increased abundance of Lipopolysaccharides, in Serum (PMID 39053873)
- [Rutin co-treated with Zearalenone] affects lipopolysaccharide metabolic process, in Cecum (PMID 39053873)
- [[Rutin co-treated with Zearalenone] affects lipopolysaccharide metabolic process] which results in increased abundance of Lipopolysaccharides, in Cecum (PMID 39053873)
- Rutin inhibits the reaction [[Zearalenone affects lipopolysaccharide metabolic process] which results in increased abundance of Lipopolysaccharides], in Serum (PMID 39053873)
- Rutin inhibits the reaction [[Zearalenone affects lipopolysaccharide metabolic process] which results in increased abundance of Lipopolysaccharides], in Liver (PMID 39053873)
- Rutin results in increased negative regulation of MAPK cascade, in Hair Cells, Auditory (PMID 35304134)
- Rutin inhibits the reaction [FAS protein mutant form affects neutrophil homeostasis], in Blood (PMID 38555047)
- Rutin inhibits the reaction [Cisplatin results in decreased ovarian follicle development], in Ovarian Follicle (PMID 33031932)
- [Rutin binds to Zinc] which results in increased positive regulation of apoptotic DNA fragmentation, in Tumor Cells, Cultured (PMID 26091902)
- Rutin results in increased positive regulation of apoptotic DNA fragmentation, in Tumor Cells, Cultured (PMID 26091902)
- Rutin inhibits the reaction [Cisplatin results in increased positive regulation of apoptotic process], in Hair Cells, Auditory (PMID 35304134)
- [Rutin binds to Zinc] which results in increased positive regulation of cell death, in Skin, Cell Line, Tumor (PMID 26091902)
- [Rutin binds to Zinc] which results in decreased positive regulation of mitochondrial membrane potential, in Tumor Cells, Cultured (PMID 26091902)
- Rutin results in decreased positive regulation of mitochondrial membrane potential, in Tumor Cells, Cultured (PMID 26091902)
- Rutin inhibits the reaction [lipopolysaccharide, Escherichia coli O111 B4 results in increased positive regulation of neutrophil extravasation], in Lung (PMID 25080890)
- Rutin inhibits the reaction [lipopolysaccharide, Escherichia coli O111 B4 results in increased positive regulation of NF-kappaB transcription factor activity], in Lung (PMID 25080890)
- Rutin results in increased positive regulation of removal of superoxide radicals, in Hair Cells, Auditory (PMID 35304134)
- Rutin inhibits the reaction [Carbon Tetrachloride results in increased reactive oxygen species biosynthetic process], in Kidney (PMID 29522708)
- Rutin inhibits the reaction [[Cisplatin affects reactive oxygen species metabolic process] which results in increased abundance of Reactive Oxygen Species], in Ovarian Follicle (PMID 33031932)
- Rutin inhibits the reaction [Carbon Tetrachloride results in increased release of cytochrome c from mitochondria], in Kidney (PMID 29522708)
- [Meloxicam co-treated with Rutin] affects the reaction [Formaldehyde affects superoxide dismutase activity], in Foot (PMID 29315975)
- [Meloxicam co-treated with Rutin] affects the reaction [Formaldehyde affects superoxide dismutase activity], in Liver (PMID 29315975)
- Rutin affects the reaction [Formaldehyde affects superoxide dismutase activity], in Liver (PMID 29315975)
- Rutin inhibits the reaction [Lipopolysaccharides results in decreased superoxide dismutase activity], in Heart (PMID 29743444)
- Rutin inhibits the reaction [Carbon Tetrachloride results in increased urate biosynthetic process], in Serum (PMID 29522708)
- Rutin inhibits the reaction [Carbon Tetrachloride affects urea metabolic process], in Serum (PMID 29522708)
- Rutin inhibits the reaction [Cisplatin results in increased vacuole organization], in Sertoli Cells (PMID 32787450)
- Rutin inhibits the reaction [Zearalenone results in increased vacuole organization], in Liver, Cytoplasm (PMID 39053873)
